5,6-dihydroxy-1-(2-imidazolinyl)tetralin
Homo sapiens, Comparative Toxicogenomics Database, MeSH C056298

Interactions in context:
- 5,6-dihydroxy-1-(2-imidazolinyl)tetralin binds to and results in increased activity of ADRA2A protein (PMID 10742289)
